Organism: Pseudomonas aeruginosa (strain UCBPP-PA14)

Member: Glucans biosynthesis protein G, gene opgG (PA14_67090), UniProt Q02ET9
  Location: Periplasm
  Function: Involved in the biosynthesis of osmoregulated periplasmic glucans (OPGs).
  Evidence for the pathway: by sequence model
Member: Glucans biosynthesis glucosyltransferase H, gene opgH (PA14_67065), UniProt Q02EU0, EC 2.4.1.-
  Location: Cell inner membrane; Multi-pass membrane protein
  Function: Involved in the biosynthesis of osmoregulated periplasmic glucans (OPGs).
  Evidence for the pathway: by sequence model

Pathway: osmoregulated periplasmic glucan (OPG) biosynthesis (glycan metabolism) in Pseudomonas aeruginosa (strain UCBPP-PA14).
